Organism: Homo sapiens
Source: HGNC, functional category of intercellular communication
Parent category: receptor

Members (9):
ADRA1A, ADRA1B, ADRA1D, ADRA2A, ADRA2B, ADRA2C, ADRB1, ADRB2, ADRB3

Category: adrenalin